L-histidine biosynthesis in Cryptococcus deneoformans (strain B-3501A) (Cryptococcus neoformans var. neoformans serotype D)

Class: Amino-acid biosynthesis

Sub-pathway: L-histidine from 5-phospho-alpha-D-ribose 1-diphosphate
Step 6 of 9: Imidazoleglycerol-phosphate dehydratase, gene HIS3 (CNBL1590), UniProt P0CO23, EC 4.2.1.19
  D-erythro-1-(imidazol-4-yl)glycerol 3-phosphate = 3-(imidazol-4-yl)-2-oxopropyl phosphate + H2O [RHEA:11040]
